One subsystem of Curated model of A. baumannii AB0057 (BioModels MODEL2406250011), a genome-scale metabolic model of Acinetobacter baumannii AB0057: 18 reactions and 23 genes.

1. aldehyde dehydrogenase (aminoacetaldehyde, nad[c]), EC 1.2.1.3
   Aminoacetaldehyde + Water + Nicotinamide adenine dinucleotide <=> Glycine + 2 proton + Nicotinamide adenine dinucleotide - reduced  (cytoplasm)
   Genes: g.1744.peg.1403 or g.1744.peg.706 or g.1744.peg.1649 or g.1744.peg.1796 or g.1744.peg.16

2. Acetate kinase, EC 2.7.2.1, 2.7.2.15
   acetate + ATP <=> Acetyl phosphate + ADP  (cytoplasm)
   Genes: g.1744.peg.3669

3. Phosphotransacetylase, EC 2.3.1.8
   Acetyl-CoA + hydrogenphosphate <=> Acetyl phosphate + Coenzyme A  (cytoplasm)
   Genes: g.1744.peg.3430

4. 2-Oxogluterate synthase, EC 1.2.4.2, 1.8.1.4, 2.3.1.61
   carbon dioxide + Nicotinamide adenine dinucleotide - reduced + Succinyl-CoA => 2-Oxoglutarate + Coenzyme A + Nicotinamide adenine dinucleotide  (cytoplasm)
   Genes: 480119.5.peg.3007 or 480119.5.peg.3008 or 480119.5.peg.3009

5. Alcohol dehydrogenase (glycerol), EC 1.1.1.1, 1.1.1.21, 1.1.1.72
   D-Glyceraldehyde + proton + Nicotinamide adenine dinucleotide - reduced <=> Glycerol + Nicotinamide adenine dinucleotide  (cytoplasm)
   Genes: g.1744.peg.3041 or g.1744.peg.2509 or g.1744.peg.1900 or g.1744.peg.1190

6. L LACD
   2 Ferricytochrome c + (S)-lactate => 2 Ferrocytochrome C + 2 proton + pyruvate  (cytoplasm)
   Genes: g.1744.peg.260

7. D-Lactate Dehydrogenase, EC 1.1.1.28
   (R)-lactate + Nicotinamide adenine dinucleotide <=> proton + Nicotinamide adenine dinucleotide - reduced + pyruvate  (cytoplasm)
   Genes: g.1744.peg.282 or g.1744.peg.282

8. Pyruvate decarboxylase, EC 4.1.1.1
   proton + pyruvate => acetaldehyde + carbon dioxide  (cytoplasm)
   Genes: g.1744.peg.1169 or g.1744.peg.1169

9. Acetaldehyde dehydrogenase (acetylating), EC 1.2.1.10
   acetaldehyde + Coenzyme A + Nicotinamide adenine dinucleotide <=> Acetyl-CoA + proton + Nicotinamide adenine dinucleotide - reduced  (cytoplasm)

10. Acetyl-CoA:carbon-dioxide ligase (ADP-forming), EC 6.4.1.2
   Acetyl-CoA + Carboxybiotin-carboxyl-carrier protein => Holocarboxylase (biotin covalent bound to Lys residue of apoC) + Malonyl-CoA  (cytoplasm)
   Genes: g.1744.peg.2660 and g.1744.peg.3170

11. L-Lactate dehydrogenase (ubiquinone), EC 1.1.2.3
   (S)-lactate + Ubiquinone-8 => pyruvate + Ubiquinol-8  (cytoplasm)
   Genes: g.1744.peg.260

12. L-Lactate dehydrogenase (menaquinone), EC 1.1.2.3
   (S)-lactate + Menaquinone 8 => Menaquinol 8 + pyruvate  (cytoplasm)
   Genes: g.1744.peg.260

13. Malic enzyme (NADP), EC 1.1.1.40
   (S)-malate(2-) + Nicotinamide adenine dinucleotide phosphate => carbon dioxide + Nicotinamide adenine dinucleotide phosphate - reduced + pyruvate  (cytoplasm)
   Genes: g.1744.peg.1842

14. Phosphoenolpyruvate carboxylase, EC 4.1.1.31
   carbon dioxide + Water + Phosphoenolpyruvate => proton + Oxaloacetate + hydrogenphosphate  (cytoplasm)
   Genes: g.1744.peg.3361

15. D-Lactate dehydrogenase irreversible, EC 1.1.2.4, 1.1.2.5
   2 Ferricytochrome c + (R)-lactate => 2 Ferrocytochrome C + 2 proton + pyruvate  (cytoplasm)
   Genes: g.1744.peg.282

16. Hydroxyacylglutathione hydrolase, EC 3.1.2.6
   Water + (R)-S-lactoylglutathionate(1-) => Reduced glutathione + proton + (R)-lactate  (cytoplasm)
   Genes: g.1744.peg.1349

17. Lactoylglutathione lyase, EC 4.4.1.5
   Reduced glutathione + methylglyoxal => (R)-S-lactoylglutathionate(1-)  (cytoplasm)
   Genes: g.1744.peg.1845

18. D-lactate dehydrogenase, EC 1.1.2.4
   (R)-lactate + Ubiquinone-8 => pyruvate + Ubiquinol-8  (cytoplasm)
   Genes: g.1744.peg.282

Subsystem: Pyruvate metabolism